ENSA (Homo sapiens): relations recorded in Comparative Toxicogenomics Database
Pathway Commons computed the links between genes from records about chemicals. Many just mean that two genes share a chemical or a treatment in the cited papers.

ENSA has its expression controlled by NOG [PMID 27188386].
ENSA has its state changed by AQP7 [PMID 11972053, 32406909]; AQP9 [PMID 11972053, 19341753, 32406909]; AS3MT [PMID 28537708, 32406909]; CTSL [PMID 23968587, 32406909]; GSTO1 [PMID 16930657, 32406909]; PNP [PMID 12928150, 19248796, 32406909]; SLCO1B1 [PMID 16479312, 32406909].
ENSA is affected by 17beta-estradiol [PMID 23019147]; 5-aza-2'-deoxycytidine [PMID 23300844]; Arsenic [PMID 32525701]; FR900359 [PMID 37730182]; N(alpha)-methyl-L-tryptophan [PMID 31054353]; Vincristine [PMID 23649840]; aristolochic acid A [PMID 33212167]; arsenite(3-) [PMID 32406909]; benzo[a]pyrene [PMID 27901495]; bisphenol A [PMID 30816183, 33670352, 37567409]; cadmium atom [PMID 35301059, 37325564]; cisplatin [PMID 23300844, 27594783]; cobalt dichloride [PMID 19376846]; coumarin [PMID 35688186]; dorsomorphin [PMID 27188386]; entinostat [PMID 27188386]; ethyl methanesulfonate [PMID 23649840]; ivermectin [PMID 32959892]; lead(0) [PMID 28903495]; mercury dibromide [PMID 26272509, 27188386]; methyl methanesulfonate [PMID 23649840]; methylmercury chloride [PMID 28001369]; ochratoxin A [PMID 22124623]; ozone [PMID 35430440]; paracetamol [PMID 21420995, 33387578].
ENSA is affected by phenylmercury acetate [PMID 26272509, 27188386]; quercetin [PMID 35688186]; sodium arsenite [PMID 28595984]; sunitinib [PMID 31533062]; valproic acid [PMID 23179753, 24383497, 25979313, 26272509, 27188386].
ENSA is in a complex with G3BP1.